A KEGG module

Reaction steps
Step 1: GDP-mannose => GDP-4-dehydro-6-deoxy-D-mannose. GDP-mannose <=> GDP-4-dehydro-6-deoxy-D-mannose + H2O (R00888, EC 4.2.1.47); catalysed by GDPmannose 4,6-dehydratase (gmd, GMDS, K01711). Genes: human GMDS; Arabidopsis MUR1, GMD1; E. coli gmd.
Step 2: GDP-4-dehydro-6-deoxy-D-mannose => GDP-6-deoxy-D-talose. GDP-6-deoxy-D-talose + NAD+ <=> GDP-4-dehydro-6-deoxy-D-mannose + NADH + H+ (R03396, EC 1.1.1.135, 1.1.1.187); catalysed by GDP-6-deoxy-D-talose 4-dehydrogenase (tld, K22252). Alternatively: GDP-6-deoxy-D-talose + NADP+ <=> GDP-4-dehydro-6-deoxy-D-mannose + NADPH + H+ (R03398, EC 1.1.1.135, 1.1.1.187); catalysed by GDP-6-deoxy-D-talose 4-dehydrogenase (tld, K22252).

Required orthologs, block by block
Step 1: GDPmannose 4,6-dehydratase (gmd, GMDS, K01711)
Step 2: GDP-6-deoxy-D-talose 4-dehydrogenase (tld, K22252)

Logical definition
K01711 K22252

Organisms with the complete set
  419 genomes: Bacteria 418, Other 1
  Including Citrobacter sp. FDAARGOS_156, Atlantibacter hermannii, Atlantibacter subterraneus, Yersinia aldovae, Yersinia intermedia, Yersinia rohdei

Name of this module: GDP-6-deoxy-Tal biosynthesis, GDP-Man => GDP-6-deoxy-Tal
KEGG module M01019
Class: Pathway modules > Glycan metabolism > Nucleotide sugar biosynthesis

Pathways
  Fructose and mannose metabolism (map00051)
  O-Antigen nucleotide sugar biosynthesis (map00541)
  Metabolic pathways (map01100)
  Biosynthesis of nucleotide sugars (map01250)

References
  Suzuki N et al. Guanosine diphosphate-4-keto-6-deoxy-d-mannose reductase in the pathway for the synthesis of GDP-6-deoxy-d-talose in Actinobacillus actinomycetemcomitans. Eur J Biochem 269:5963-71 (2002) doi:10.1046/j.1432-1033.2002.03331.x
